A logical model


Species
- Grochou: symbol Gro; levels 0-1. groucho is a neurogenic gene and member of the Enhancer of split complex (E[spl]-C). During Drosophila  development, GRO is ubiquitously expressed. In RTKs signalling, it has a repressor activity and functions in combination with CIC. However, the phosphorylation of GRO in response to EGF activation weakens its repressor capacity.
- Moleskin ou Importin-7: symbol Msk; levels 0-1; fixed. Moleskin (Msk) is a member of the importin superfamily of nuclear importers, which can bind directly to the  nuclear pore complex (Gorlich et al., 1997; Jakel et al., 1999).  Msk physically binds Drosophila RL (Lorenzen et al., 2001).
- Anterior Open: symbol Aop; levels 0-1. Anterior open (Aop) inhibits RTK targets genes. Direct phosphorylation of the transcriptional co-repressor AOP  by RL leads to its export from the nucleus and subsequent ubiquitin-mediated protein degradation (Rebay and Rubin, 1995).
- Son of sevenless: symbol Sos; levels 0-2. SOS (Son of sevenless) activates RAS. Upon ligand binding, DER auto-phosphorylates and recruit adaptor molecules, such as DRK, which in turn recruits SOS to the signalling complex (Cabrita et al., 2003; Han et al., 2009).
- small wing or PLCgamma: symbol PLCg; levels 0-1. PLCg (enzyme Phospholipase C) plays a crucial, inhibitory role in the transduction of DER signalling (Thackeray et al., 1998; Salzer et al., 2010).
- Der or Torpedo or Ellipse: symbol Der; levels 0-2. DER (Drosophila Epidermal growth factor Receptor homolog), has been shown to fulfill multiple roles during  development. In the embryo, it plays a role in the establishment of ventral ectodermal fates and differentiation of the midline glial cells (Raz and Shilo, 1991, 1992), Malpighian tubule development (Baumann and Skaer, 1993), germ-band retraction, and head development (Schejter and Shilo, 1989; Clifford and Schiipbach 1990).  During imaginal disc development, DER was shown to be essential for the proliferation of disc cells (Clifford and  Schfpbach, 1990), vein and bristle formation in t
- SHC-adaptor protein: symbol Shc; levels 0-1; fixed. SHC is required for DER signalling in the eye, wing, and ovary. In the absence of SHC protein, DER signalling is only  partially reduced. shc is widely expressed throughout the embryo and specifically binds to DER (Lai et al., 1995; Luschnig, 2000).
- Downstream of receptor kinase: symbol Drk; levels 0-2. DRK is an adaptor molecule. Drk recruits the guanine nucleotide exchange factor SOS to catalyze the exchange  of GDP bound to RAS for GTP, thereby creating active RAS (Cabrita et al., 2003; Yan et al., 2009).
- GTPase-activating protein 1: symbol Gap1; levels 0-1. GAP proteins stimulate the hydrolysis of GTP bound to RAS, thereby converting RAS into the GDP-bound,  inactive state (Bourne et al., 1991). By recruiting GAP1 and/or blocking the ability of DRK to bind to its positive effectors, Sprouty prevents the formation of functional signalling complexes associated with the cytoplasmic domain of receptor tyrosine kinases (Casci et al., 1999).
- Capicua: symbol Cic; levels 0-1. Capicua (CIC) has been conserved widely during evolution (from C. elegans to humans). Several experimental studies suggest that CIC interacts with GRO through the formation of a protein complex. This CIC/GRO complex acts as a repressor of RTKs pathway (EGF and TOR pathway). It functions by repressing EGF targets. When phosphorylated by RL, CIC/GRO repression capacity is weakened.
- Kinase suppressor of Ras: symbol Ksr; levels 0-1; fixed. KSR (Kinase suppressor of RAS) facilitates the phosphorylation of DSOR1 and RL by RAF, and thereby enhance RL activity, which can target both nuclear and non-nuclear substrates.
- Downstream of raf1 or Mek or MAPKK: symbol Dsor1; levels 0-2. Dsor1 is known to phosphorylate RL. Phosphorylated RL can then enter in the nucleus.
- Kekkon: symbol Kek; levels 0-1; fixed. KEK (Kekkon) is a transmembrane inhibitory protein that binds DER extracellular domain and attenuates receptor  dimerization (Ghiglione et al., 1999; Shiloh et al., 2003). AOS and KEK, are expressed in exactly the same pattern  (Sawamoto et al., 1994; Musacchio and Perrimon, 1996).
-  pole hole ou MAPKKK: symbol Raf; levels 0-2. RAF is a critical effector of the RAS. The phosphorylation and activation of RAF by RAS occurs in the presence of the scaffold protein KSR (Kinase suppressor of RAS).
- Cable: symbol Cbl; levels 0-1; fixed. CBL is an E3 ligase that recognizes the activated, endocytosed DER and induces its ubiquitination and  degradation. CBL may also enhance the endocytosis of DER, following ligand binding.  Although CBL is broadly expressed, it only modulates DER signalling in the follicle cells, which receive the  Gurken (another ligand) signal from the oocyte. In cbl mutant cells, DER is hyper-activated, leading to the  repression of genes such as pipe (Pai et al., 2000; Gur et al., 2004).
- connector enhancer of ksr: symbol Cnk; levels 0-1; fixed. CNK (Connector Enhancer of KSR) is required upstream of RAF (Therrien et al., 1998) for the control various  processes, including cell proliferation/survival, differentiation and migration (Therrien et al., 1998; Baonza et al., 2000; Cabernard and Affolter, 2005).CNK directly associates with the kinase domain of RAF via a short amino-acid sequence, called the RAF- interacting motif (RIM), and modulates RAF activity according to the EGF signalling status (Douziech et al., 2003; Laberge et al., 2005). When there is no signalling, the binding of CNK to RAF  is inhibited by a second motif adjacent
- raspberry: symbol Ras; levels 0-2. Raspberry (RAS) functions downstream of DER to establish follicular cell fate during oogenesis (Schnorr et  al., 1996; Golembo et al., 1996; Schnepp et al., 1996). RAS is a molecular switch, cycling between an inactive  GDP-bound and active GTP-bound form. RAS is activated by upstream receptor tyrosine kinases (RTKs) upon ligand binding following the recruitment of SOS by DRK.  RAS promotes the activation of RAF (Pole hole), DSOR1 and eventually of RL (Cabrita et al., 2003; Yan et al., 2009).
- Rolled or MAPK: symbol Rl; levels 0-2. Rolled (RL) is essential to the proper functioning of the RAS signalling pathway. After phosphorylation by  DSOR1 and translocation in the nucleus, RL phosphorylates PNT, enabling it to activate pathway target genes.
- Vein: levels 0-1. VN (Vein) is a secreted ligand with relatively weak activation capacity, used in tissues where low activation  levels are required. Vein is expressed in a highly dynamic pattern in the embryo and larval imaginal discs (Golembo et al., 1999; Reich et al., 2002; Shiloh et al., 2003). Analysis of vein loss-of-function phenotypes reveals two  different modes of activity. Vein functioning independently of Spi. For example, in the embryo, the migrating muscle fibers approach the ectodermal muscle attachment (EMA) cells, produce Vein, and activate DER on the EMA cells. Vein functions in synergy with
- Src oncogene at 42A: symbol Src42; levels 0-1; fixed. Src42 interacts with CNK and contribute to RAF activation (Simon et al., 1985; Takahashi et al., 1996, Laberge et al., 2005).
- Argos: symbol Aos; levels 0-1; fixed. AOS (Argos ) is a secreted protein containing an EGF-like domain (Freeman et al., 1992), which inhibits DER  stimulation by activating ligands such as SPI (Schweitzer et al 1995; Wasserman and Freeman, 1998).  AOS is induced in response to DER signalling in the cells receiving high levels of DER activation, and plays a major role in restricting the activation range of the activating ligands (Golembo et al., 1996; Queenan et al., 1997).  AOS is secreted and reaches several cell rows away from the site of production. It maintains a steady-state level of signalling such that the cells receiving m
- Pointed: symbol Pnt; levels 0-2. The pnt locus encodes two distinct protein isoforms: PntP1 and PntP2, here represented by a single component  (PNT). The pnt gene is a nuclear target of the signalling cascade acting downstream of RL (Rolled). Both isoforms act as effectors of the Ras/MAP kinase pathway in multiple developmental contexts (e.g. eye, neural cells and the  midline glial cells). (Klambt et al., 1993; Brunner et al., 1994; O'Neill et al., 1994; Roignant et al., 2006; Yogev et  al., 2008; Salzer et al., 2010).
- Spitz: symbol Spi; levels 0-2; fixed. The primary DER activating ligand is SPI (Spitz). SPI is responsible for DER activation in most tissues.  SPI is produced as an inactive membrane precursor and is ubiquitously expressed. The active secreted form of Spitz is produced by tightly regulated cleavage of the membrane-bound precursor.Even when expressed at high levels, the precursor form is inactive. The spatial and temporal pattern of DER activation thus depends on the regulated processing of SPI. SPI precursor is normally retained in the endoplasmic reticulum, before trafficking from the endoplasmic reticulum to the Golgi compartme
- Sprouty: symbol Sty; levels 0-1; fixed. STY (Sprouty) exerts its inhibitory effect on receptor tyrosine kinase (RTK) signalling by intercepting essential  elements of the RAS/MAPK cascade through diverse mechanisms (Kim and Bar-Sagi, 2004).  STY is an intracellular protein, associated with the inner surface of the plasma membrane. It acts downstream of  DER, but upstream of RAS and RAF, by recruiting GAP1 and blocking the ability of DRK to bind to its positive  effectors. An intriguing aspect of the inhibitory function of Sty is that its expression depends on pathway activity, implying a negative feedback loop. (Casci et al., 1999;
- target genes: symbol Targets; levels 0-1. The EGF pathway is involved in the development of the mesoderm, the specification of muscle, epithelial cell  adhesion, in ventral epidermis development. The pathway is also implicated in the development of the wing.

Logical rules
- Grochou: level 1 if not Rl; otherwise 0
   inputs: Rolled or MAPK (inhibits)
   PMID 15592470
- Anterior Open: level 1 if not Rl:1; otherwise 0
   inputs: Rolled or MAPK (inhibits)
   PMID 7781063
- Son of sevenless: level 2 if Drk:2; level 1 if Drk:1 and not Drk:2; otherwise 0
   inputs: Downstream of receptor kinase (activates), Downstream of receptor kinase (activates)
   PMID 14515177, PMID 19366732
- small wing or PLCgamma: level 1 if Der:1; otherwise 0
   inputs: Der or Torpedo or Ellipse (activates)
   PMID 9811587, PMID 19884307
- Der or Torpedo or Ellipse: level 2 if Spi:2 and not Kek:1 and not Aos:1 and not Cbl and Shc; level 1 if (Spi:1 or Vein) and not Aos:1 and not Kek:1 and not Cbl and not Spi:2 and Shc; level 1 if Spi:2 and Shc and (Kek:1 or Aos:1 or Cbl); otherwise 0
   inputs: SHC-adaptor protein (activates), Kekkon (inhibits), Cable (inhibits), Vein (activates), Argos (inhibits), Spitz (activates), Spitz (activates)
   PMID 2515109, PMID 1820687, PMID 1576953, PMID 18369317
- Downstream of receptor kinase: level 2 if Der:2; level 1 if Der:1 and not Der:2; otherwise 0
   inputs: Der or Torpedo or Ellipse (activates), Der or Torpedo or Ellipse (activates)
   PMID 14515177, PMID 19366732
- GTPase-activating protein 1: level 1 if PLCg:1; otherwise 0
   inputs: small wing or PLCgamma (activates)
   PMID 1898771, PMID 10089881
- Capicua: level 1 if not Rl; otherwise 0
   inputs: Rolled or MAPK (inhibits)
   PMID 15592470, PMID 10652276, PMID 21270056, PMID 22526417
- Downstream of raf1 or Mek or MAPKK: level 2 if Raf:2; level 1 if Raf:1 and not Raf:2; otherwise 0
   inputs:  pole hole ou MAPKKK (activates),  pole hole ou MAPKKK (activates)
   PMID 16600911
-  pole hole ou MAPKKK: level 2 if Ras:2 and Cnk and Src42 and Ksr; level 1 if Ras:1 and not Ras:2 and Cnk and Src42 and Ksr; level 0 if not Ras; otherwise 0
   inputs: Kinase suppressor of Ras (activates), connector enhancer of ksr (activates), raspberry (activates), raspberry (activates), Src oncogene at 42A (activates)
   PMID 16600911
- raspberry: level 2 if Sos:2 and not (Sty:1 and Gap1); level 1 if Sos:1 and not (Sty:1 and Gap1); level 1 if Gap1:1 and Sty:1 and Sos:2; otherwise 0
   inputs: Son of sevenless (activates), Son of sevenless (activates), GTPase-activating protein 1 (inhibits), Sprouty (inhibits)
   PMID 8978043, PMID 8951053, PMID 8824589, PMID 7749324, PMID 14515177, PMID 19366732
- Rolled or MAPK: level 2 if Dsor1:2 and Msk; level 1 if Dsor1:1 and not Dsor1:2 and Msk; otherwise 0
   inputs: Moleskin ou Importin-7 (activates), Downstream of raf1 or Mek or MAPKK (activates), Downstream of raf1 or Mek or MAPKK (activates)
   PMID 16600911
- Vein: level 1 if Spi and Der; otherwise 0
   inputs: Der or Torpedo or Ellipse (activates), Spitz (activates), Spitz (activates)
   PMID 9925640, PMID 12169631, PMID 12648473, PMID 18369317
- Pointed: level 2 if Rl:2; level 1 if Rl:1; otherwise 0
   inputs: Rolled or MAPK (activates), Rolled or MAPK (activates)
   PMID 8223245, PMID 8047146, PMID 8033205, PMID 9154002, PMID 12648473, PMID 16123311
- target genes: level 1 if (Pnt:1 or Pnt:2) and not Aop and not (Cic and Gro); otherwise 0
   inputs: Grochou (inhibits), Anterior Open (inhibits), Capicua (inhibits), Pointed (activates), Pointed (activates)
   PMID 20463031, PMID 16963016, PMID 15084467, PMID 12485984, PMID 12183378

This is EGF__Pathway_12Jun2013 (GINsim logical model, repository sybila/biodivine-boolean-models).

Publication: PMID 7559490, PMID 9182757, PMID 9809073, PMID 8033205, PMID 8047146

Four activating ligands, Spitz, Keren, Gurken and Vein have been identified for drosophila EGF 
receptors, called DER. Spitz (SPI) is the major ligand and is involved in most situations where the pathway is activated. Keren plays a minor, redundant role, while Gurken is used exclusively during oogenesis. 
These ligands are produced as inactive transmembrane precursors, which are retained in the 
endoplasmic reticulum and needed to processed by the chaperone protein Star. Processed ligands are directed into another compartment where they encounter Rhomboid (RHO) serine proteases, which cleave the ligand precursors within the transmembrane domain to release the active, secreted ligand form. RHO also cleaves and inactivates Star, attenuating the level of cleaved ligand that is produced. The fourth ligand, Vein, is produced as a secreted molecule, which is a weaker activating ligand used either to enhance signalling by other ligands or in specific situations such as muscle patterning. Binding of ligands to DER leads to dimerization and triggering of the canonical DRK/SOS/RAS/RAF/DSOR1/Rolled pathway. DRK(SH2-domain-containing protein) recruits SOS (Son of sevenless, a guanine nucleotide exchange factor) to catalyze the exchange of RAS bound GDP for GTP exchange, thereby activating RAS. RAS then promotes the activation of RAF, leading to DSOR1 activation, and eventually to Rolled (RL) activation. RL inactivates transcriptional co-repressors, such as Aop, and activates transcription factors, such as Pointed (PNT) (O'Neill et al., 1994; Brunner et al., 1994). The transcriptional activator PNT is a the major effector of the pathway. The protein Anterior open (AOP) is a constitutive repressor, which competes for PNT binding sites and can be removed from the nucleus and degraded upon phosphorylation by MAP kinases. 
AOS (Argos), STY (Sprouty) and KEK (Kekkon) are inducible repressive elements involved in 
negative feedbacks. AOS is a secreted molecule, which sequesters the ligand SPI (Spitz). STY acts downstream of DER, but upstream of RAS and RAF, by recruiting GAP1 and blocking the ability of DRK to bind to its positive effector. KEK is a transmembrane protein forming a non-functional heterodimer with the receptor. 
Constitutively expressed, CBL (E3 ligase) modulates DER signalling by recognizing activated, 
internalized receptor molecules and inducing their ubiquitination and degradation. CBL may also enhance the endocytosis of DER, following ligand binding. Modulation of DER signalling by CBL has been reported only in the follicle cells, which receive the Gurken signal from the oocyte (Levkowitz et al., 1999; Yokouchi et al., 1999; Waterman et al., 2000; Pai et al., 2000). 
Our logical model represents a cell receiving different combinations of ligands binding (SPI or Vein or both) and express/receive different levels of inhibitory inputs (Aos, Sty, Cbl, Kek). The 
signalling pathway is characterized by no signalling, medium or high signalling process designed by multi-valued nodes. 
We consider five main wild-type cellular situations: 
i. Cells secreting ligands but lacking Der activation (inhibition of Der), leading to no 
signalling. 
ii. Cells receiving medium signal with SPI expressed at level 1 and/or Vein expressed also at 
level 1, leading to medium signalling. 
iii. Cells receiving SPI at level of expression 1 (and/or Vein expressed at level 1) and in 
presence of an inhibitor (e.g. STY, AOS, or KEK), leading to no signalling. 
iv. Cells receiving SPI at level of expression 2 in the absence of inhibitors, leading to high 
signalling. 
v. Cells receiving SPI at level of expression 2 (and/or Vein expressed at level 1) in presence of 
an inhibitor (e.g. STY, AOS, or KEK,...), leading only to medium signalling.